Relations of Homo sapiens P2RX4 in Comparative Toxicogenomics Database, through Pathway Commons
Gene-to-gene relations here were derived automatically, often by joining two papers through a shared chemical. They need not mean that one gene acts on the other.

P2RX4 controls expression of ENPP2 [PMID 26072274].
P2RX4 has its expression controlled by NOG [PMID 27188386].
P2RX4 has its state changed by ADIPOQ [PMID 19081562, 27156127]; AKR1C3 [PMID 19010312, 20036328, 27156127]; BMP15 [PMID 22366471, 27156127]; BMP2 [PMID 23313114, 27156127]; CGA [PMID 19501113, 20378682, 22451503, 27156127]; CGB3 [PMID 8263139, 18191855, 19368227, 20130263, 22429990, 22461451 and 2 more]; CGB5 [PMID 8263139, 18191855, 19368227, 20130263, 22429990, 22461451 and 2 more]; CGB8 [PMID 8263139, 18191855, 19368227, 20130263, 22429990, 22461451 and 2 more]; COMT [PMID 15288375, 27156127]; CYP19A1 [PMID 9435150, 16024248, 16030167, 16054388, 16569475, 21259292 and 4 more]; CYP1A1 [PMID 27156127, 31374317]; CYP2C19 [PMID 9714305, 27156127]; ESR1 [PMID 16061840, 27156127]; ESRRA [PMID 20351196, 27156127]; FGF8 [PMID 27156127]; FGF9 [PMID 22798350, 27156127]; FSHB [PMID 8263139, 17028438, 18535249, 19081562, 19501113, 22067323 and 12 more]; GDF9 [PMID 22366471, 27156127]; HSD17B1 [PMID 16054388, 18855374, 27156127]; HSD17B12 [PMID 16166196, 17280614, 17641292, 27156127]; HSD17B2 [PMID 16054388, 27156127]; HSD17B4 [PMID 16054388, 27156127]; HSD17B7 [PMID 16054388, 27156127]; IGF1 [PMID 17656051, 19081562, 21239528, 21315524, 22798350, 23152920 and 2 more]; IGF2 [PMID 24055520, 27156127].
P2RX4 has its state changed by LHB [PMID 8263139, 19394185, 23433069, 27156127]; NAMPT [PMID 23315983, 27156127]; PRL [PMID 2943108, 12650681, 27156127]; SULT1E1 [PMID 27156127]; TGFB1 [PMID 18635743, 27156127]; TNF [PMID 16030167, 27156127].
P2RX4 is affected by 17beta-estradiol [PMID 21185374, 27156127]; 2,3,7,8-tetrachlorodibenzodioxine [PMID 21570461, 22574217]; ATP [PMID 10737610, 15629187, 19793987, 21638035, 24149798, 27481062 and 1 more]; Arsenic [PMID 25304211]; FR900359 [PMID 37730182]; Resveratrol [PMID 23557933, 24149798]; all-trans-retinoic acid [PMID 33167477]; benzene [PMID 19162166]; benzo[a]pyrene [PMID 21569818, 21839799, 30157460, 30453624]; benzoates [PMID 29472718]; bisphenol A [PMID 33376534]; cadmium atom [PMID 24376830]; cadmium dichloride [PMID 26472689]; cisplatin [PMID 21151649, 27594783]; cyclosporin A [PMID 22147139]; disodium selenite [PMID 18175754]; dorsomorphin [PMID 27188386]; ethyl methanesulfonate [PMID 23649840]; formaldehyde [PMID 27664576]; ginsenoside Rb1 [PMID 30545933]; ginsenoside Rd [PMID 30545933]; hydroquinone [PMID 31256213]; ivermectin [PMID 21638035, 30545933]; lipopolysaccharide [PMID 24149798]; nitrogen dioxide [PMID 29935799].
P2RX4 is affected by ozone [PMID 35430440]; paracetamol [PMID 22230336, 33387578]; sodium arsenite [PMID 21357385, 25879800]; temozolomide [PMID 31758290]; trichostatin A [PMID 24935251]; valproic acid [PMID 23179753, 24383497, 24935251, 25979313, 26272509, 27188386]; zoledronic acid [PMID 24714768].
P2RX4 is in a complex with ESR1.